# Biosynthesis of antibiotics (part 5 of 6)
KEGG reference pathway map01130

Reactions
- Tetracenomycin E <=> Tetracenomycin A2. Reaction R06703: Tetracenomycin E + S-Adenosyl-L-methionine <=> Tetracenomycin A2 + S-Adenosyl-L-homocysteine [EC 2.1.1.-].
- Tetracenomycin A2 <=> Tetracenomycin C. Reaction R06704: Tetracenomycin A2 + 2 Oxygen + H2O + 2 NADPH + 2 H+ <=> Tetracenomycin C + 2 NADP+ + 2 H2O [EC 1.14.13.200]. Enzyme: tetracenomycin A2 monooxygenase-dioxygenase.
- Tetracenomycin B3 <=> Tetracenomycin B2. Reaction R06713: S-Adenosyl-L-methionine + Tetracenomycin B3 <=> S-Adenosyl-L-homocysteine + Tetracenomycin B2 [EC 2.1.1.-].
- Tetracenomycin B2 <=> 8-Demethyltetracenomycin C. Reaction R10954: Tetracenomycin B2 + 2 Oxygen + H2O + 2 NADPH + 2 H+ <=> 8-Demethyltetracenomycin C + 2 NADP+ + 2 H2O [EC 1.14.13.200]. Enzyme: tetracenomycin A2 monooxygenase-dioxygenase.
- 8-Demethyltetracenomycin C <=> 8-Demethyl-8-alpha-L-rhamnosyltetracenomycin C. Reaction R10955: dTDP-L-rhamnose + 8-Demethyltetracenomycin C <=> dTDP + 8-Demethyl-8-alpha-L-rhamnosyltetracenomycin C [EC 2.4.1.331]. Enzyme: 8-demethyltetracenomycin C L-rhamnosyltransferase.
- 8-Demethyl-8-alpha-L-rhamnosyltetracenomycin C <=> 8-Demethyl-8-(2-O-methyl-alpha-L-rhamnosyl)tetracenomycin C. Reaction R10956: S-Adenosyl-L-methionine + 8-Demethyl-8-alpha-L-rhamnosyltetracenomycin C <=> S-Adenosyl-L-homocysteine + 8-Demethyl-8-(2-O-methyl-alpha-L-rhamnosyl)tetracenomycin C [EC 2.1.1.305]. Enzyme: 8-demethyl-8-alpha-L-rhamnosyltetracenomycin-C 2'-O-methyltransferase.
- 8-Demethyl-8-(2-O-methyl-alpha-L-rhamnosyl)tetracenomycin C <=> 8-Demethyl-8-(2,3-di-O-methyl-alpha-L-rhamnosyl)tetracenomycin C. Reaction R10957: S-Adenosyl-L-methionine + 8-Demethyl-8-(2-O-methyl-alpha-L-rhamnosyl)tetracenomycin C <=> S-Adenosyl-L-homocysteine + 8-Demethyl-8-(2,3-di-O-methyl-alpha-L-rhamnosyl)tetracenomycin C [EC 2.1.1.306]. Enzyme: 8-demethyl-8-(2-methoxy-alpha-L-rhamnosyl)tetracenomycin-C 3'-O-methyltransferase.
- 8-Demethyl-8-(2,3-di-O-methyl-alpha-L-rhamnosyl)tetracenomycin C <=> 8-Demethyl-8-(2,3,4-tri-O-methyl-alpha-L-rhamnosyl)tetracenomycin C. Reaction R10958: S-Adenosyl-L-methionine + 8-Demethyl-8-(2,3-di-O-methyl-alpha-L-rhamnosyl)tetracenomycin C <=> S-Adenosyl-L-homocysteine + 8-Demethyl-8-(2,3,4-tri-O-methyl-alpha-L-rhamnosyl)tetracenomycin C [EC 2.1.1.307]. Enzyme: 8-demethyl-8-(2,3-dimethoxy-alpha-L-rhamnosyl)tetracenomycin-C 4'-O-methyltransferase.
- 8-Demethyl-8-(2,3,4-tri-O-methyl-alpha-L-rhamnosyl)tetracenomycin C <=> Elloramycin A. Reaction R10959: S-Adenosyl-L-methionine + 8-Demethyl-8-(2,3,4-tri-O-methyl-alpha-L-rhamnosyl)tetracenomycin C <=> S-Adenosyl-L-homocysteine + Elloramycin A [EC 2.1.1.-].
- 4-Demethylpremithramycinone <=> Premithramycinone. Reaction R06715: 4-Demethylpremithramycinone + S-Adenosyl-L-methionine <=> Premithramycinone + S-Adenosyl-L-homocysteine [EC 2.1.1.-].
- Premithramycinone <=> Premithramycin A1. Reaction R06716: Premithramycinone + dTDP-D-olivose <=> Premithramycin A1 + dTDP [EC 2.4.1.-].
- Premithramycin A1 <=> Premithramycin A2'. Reaction R06717: Premithramycin A1 + dTDP-D-oliose <=> Premithramycin A2' + dTDP [EC 2.4.1.-].
- Premithramycin A2' <=> Premithramycin A3'. Reaction R06718: Premithramycin A2' + dTDP-D-mycarose <=> Premithramycin A3' + dTDP.
- Premithramycin A3' <=> Premithramycin A3. Reaction R06719: Premithramycin A3' + S-Adenosyl-L-methionine <=> Premithramycin A3 + S-Adenosyl-L-homocysteine [EC 2.1.1.-].
- Premithramycin A3 <=> 3A-Deolivosylpremithramycin B. Reaction R09351: Premithramycin A3 + dTDP-D-olivose <=> 3A-Deolivosylpremithramycin B + dTDP [EC 2.4.1.-].
- 3A-Deolivosylpremithramycin B <=> Premithramycin B. Reaction R09352: 3A-Deolivosylpremithramycin B + dTDP-D-olivose <=> Premithramycin B + dTDP [EC 2.4.1.-].
- Premithramycin B <=> Mithramycin DK. Reaction R09353: Premithramycin B + NADPH + H+ + Oxygen <=> Mithramycin DK + NADP+ + CO2 [EC 1.14.13.-].
- Reaction R09354: Mithramycin DK <=> Mithramycin.
- L-Tyrosine <=> L-Tyrosyl-[pcp]. Reaction R06751: L-Tyrosine + Peptidyl-carrier protein + ATP <=> L-Tyrosyl-[pcp] + AMP + Diphosphate.
- L-Tyrosyl-[pcp] <=> beta-Hydroxy-L-tyrosyl-[pcp]. Reaction R06752: L-Tyrosyl-[pcp] + Oxygen <=> beta-Hydroxy-L-tyrosyl-[pcp] + H2O.
- Reaction R06753: beta-Hydroxy-L-tyrosyl-[pcp] <=> beta-Keto-L-tyrosyl-[pcp].
- Reaction R06766: 3-Amino-4,7-dihydroxycoumarin <=> 3-Amino-4,7-dihydroxy-8-chlorocoumarin.
- 3-Amino-4,7-dihydroxycoumarin + 3-Methylpyrrole-2,4-dicarboxylic acid <=> 5-[[(4,7-Dihydroxy-2-oxo-2H-1-benzopyran-3-yl)amino]carbonyl]-4-methyl-1H-pyrrole-3-carboxylate. Reaction R06777: 3-Methylpyrrole-2,4-dicarboxylic acid + 3-Amino-4,7-dihydroxycoumarin + ATP <=> 5-[[(4,7-Dihydroxy-2-oxo-2H-1-benzopyran-3-yl)amino]carbonyl]-4-methyl-1H-pyrrole-3-carboxylate + AMP + Diphosphate.
- 5-[[(4,7-Dihydroxy-2-oxo-2H-1-benzopyran-3-yl)amino]carbonyl]-4-methyl-1H-pyrrole-3-carboxylate <=> Coumermic acid. Reaction R06778: 5-[[(4,7-Dihydroxy-2-oxo-2H-1-benzopyran-3-yl)amino]carbonyl]-4-methyl-1H-pyrrole-3-carboxylate + 3-Amino-4,7-dihydroxycoumarin + ATP + 2 S-Adenosyl-L-methionine <=> Coumermic acid + AMP + Diphosphate + 2 S-Adenosyl-L-homocysteine.
- Coumermic acid <=> Coumermycin D. Reaction R06767: Coumermic acid + 2 dTDP-5-dimethyl-L-lyxose + 2 S-Adenosyl-L-methionine <=> Coumermycin D + 2 dTDP + 2 S-Adenosyl-L-homocysteine.
- Shikimate <=> 3-Dehydroshikimate. Reaction R06847: Shikimate + NAD+ <=> 3-Dehydroshikimate + NADH + H+ [EC 1.1.1.24, 1.1.1.282]. Enzyme: quinate/shikimate dehydrogenase (NAD+).
- 27-O-Demethyl-25-O-desacetylrifamycin SV <=> 27-O-Demethylrifamycin SV. Reaction R06997: Acetyl-CoA + 27-O-Demethyl-25-O-desacetylrifamycin SV <=> CoA + 27-O-Demethylrifamycin SV.
- 27-O-Demethylrifamycin SV <=> Rifamycin. Reaction R06998: S-Adenosyl-L-methionine + 27-O-Demethylrifamycin SV <=> S-Adenosyl-L-homocysteine + Rifamycin [EC 2.1.1.315]. Enzyme: 27-O-demethylrifamycin SV methyltransferase.
- D-Glucose <=> D-Glucono-1,5-lactone. Reaction R07147: D-Glucose + NADP+ <=> D-Glucono-1,5-lactone + NADPH + H+ [EC 1.1.1.119, 1.1.1.359, 1.1.1.360]. Enzyme: glucose 1-dehydrogenase (NADP+).
- Cephalosporin C <=> (7R)-7-(5-Carboxy-5-oxopentanoyl)aminocephalosporinate. Reaction R07400: Cephalosporin C + H2O + Oxygen <=> (7R)-7-(5-Carboxy-5-oxopentanoyl)aminocephalosporinate + Ammonia + Hydrogen peroxide [EC 1.4.3.3]. Enzyme: D-amino-acid oxidase.
- (7R)-7-(4-Carboxybutanamido)cephalosporanate <=> 7-Aminocephalosporanic acid. Reaction R07402: (7R)-7-(4-Carboxybutanamido)cephalosporanate + H2O <=> 7-Aminocephalosporanic acid + Glutarate [EC 3.5.1.93]. Enzyme: glutaryl-7-aminocephalosporanic-acid acylase.
- 5,7,24(28)-Ergostatrienol <=> Ergosta-5,7,22,24(28)-tetraen-3beta-ol. Reaction R07506: 5-Dehydroepisterol + NADPH + H+ + Oxygen <=> Ergosta-5,7,22,24(28)-tetraen-3beta-ol + NADP+ + 2 H2O [EC 1.14.19.41]. Enzyme: sterol 22-desaturase.
- 14-Demethyllanosterol <=> 4alpha-Methylzymosterol-4-carboxylate. Reaction R07509: 14-Demethyllanosterol + 6 Ferrocytochrome b5 + 3 Oxygen + 6 H+ <=> 4alpha-Methylzymosterol-4-carboxylate + 6 Ferricytochrome b5 + 4 H2O [EC 1.14.18.9]. Enzyme: 1.14.13.73 Transferred to.
- 4alpha-Methylzymosterol-4-carboxylate <=> 3-Keto-4-methylzymosterol. Reaction R07494: 4alpha-Methylzymosterol-4-carboxylate + NADP+ <=> 3-Keto-4-methylzymosterol + NADPH + H+ + CO2 [EC 1.1.1.170]. Enzyme: 3beta-hydroxysteroid-4alpha-carboxylate 3-dehydrogenase (decarboxylating).
- 3-Keto-4-methylzymosterol <=> 4alpha-Methylzymosterol. Reaction R07495: 3-Keto-4-methylzymosterol + NADPH + H+ <=> 4alpha-Methylzymosterol + NADP+ [EC 1.1.1.270]. Enzyme: 3beta-hydroxysteroid 3-dehydrogenase.
- 4alpha-Methylzymosterol <=> 4alpha-Carboxy-5alpha-cholesta-8,24-dien-3beta-ol. Reaction R12403: 4alpha-Methylzymosterol + 6 Ferrocytochrome b5 + 3 Oxygen + 6 H+ <=> 4alpha-Carboxy-5alpha-cholesta-8,24-dien-3beta-ol + 6 Ferricytochrome b5 + 4 H2O [EC 1.14.18.9]. Enzyme: 1.14.13.73 Transferred to.
- 4alpha-Carboxy-5alpha-cholesta-8,24-dien-3beta-ol <=> Zymosterone. Reaction R12404: 4alpha-Carboxy-5alpha-cholesta-8,24-dien-3beta-ol + NADP+ <=> Zymosterone + NADPH + H+ + CO2 [EC 1.1.1.170]. Enzyme: 3beta-hydroxysteroid-4alpha-carboxylate 3-dehydrogenase (decarboxylating).
- Zymosterone <=> Zymosterol. Reaction R12405: Zymosterone + NADPH + H+ <=> Zymosterol + NADP+ [EC 1.1.1.270]. Enzyme: 3beta-hydroxysteroid 3-dehydrogenase.
- Zymosterol <=> Fecosterol. Reaction R04427: S-Adenosyl-L-methionine + Zymosterol <=> S-Adenosyl-L-homocysteine + Fecosterol [EC 2.1.1.41]. Enzyme: sterol 24-C-methyltransferase.
- Reaction R07497: Fecosterol <=> Episterol.
- LL-2,6-Diaminoheptanedioate <=> 2,3,4,5-Tetrahydrodipicolinate. Reaction R07613: LL-2,6-Diaminoheptanedioate + 2-Oxoglutarate <=> 2,3,4,5-Tetrahydrodipicolinate + L-Glutamate + H2O [EC 2.6.1.83]. Enzyme: LL-diaminopimelate aminotransferase.
- 2,3,4,5-Tetrahydrodipicolinate <=> (2S,4S)-4-Hydroxy-2,3,4,5-tetrahydrodipicolinate. Reaction R04198: 2,3,4,5-Tetrahydrodipicolinate + NAD+ + H2O <=> (2S,4S)-4-Hydroxy-2,3,4,5-tetrahydrodipicolinate + NADH + H+ [EC 1.17.1.8]. Enzyme: 1.3.1.27 2-hexadecenal reductase.
- 2,3,4,5-Tetrahydrodipicolinate <=> (2S,4S)-4-Hydroxy-2,3,4,5-tetrahydrodipicolinate. Reaction R04199: 2,3,4,5-Tetrahydrodipicolinate + NADP+ + H2O <=> (2S,4S)-4-Hydroxy-2,3,4,5-tetrahydrodipicolinate + NADPH + H+ [EC 1.17.1.8]. Enzyme: 1.3.1.27 2-hexadecenal reductase.
- 2,3,4,5-Tetrahydrodipicolinate <=> N-Acetyl-L-2-amino-6-oxopimelate. Reaction R04364: 2,3,4,5-Tetrahydrodipicolinate + Acetyl-CoA + H2O <=> N-Acetyl-L-2-amino-6-oxopimelate + CoA [EC 2.3.1.89, 2.3.1.-]. Enzyme: tetrahydrodipicolinate N-acetyltransferase.
- Reaction R08193: N-Acetyl-D-glucosamine 6-phosphate <=> N-Acetyl-alpha-D-glucosamine 1-phosphate [EC 5.4.2.3]. Enzyme: phosphoacetylglucosamine mutase.
- D-Glycerate <=> 2-Phospho-D-glycerate. Reaction R08572: D-Glycerate + ATP <=> 2-Phospho-D-glycerate + ADP [EC 2.7.1.165]. Enzyme: glycerate 2-kinase.
- 2-Phospho-D-glycerate <=> Phosphoenolpyruvate. Reaction R00658: 2-Phospho-D-glycerate <=> Phosphoenolpyruvate + H2O [EC 4.2.1.11]. Enzyme: phosphopyruvate hydratase.
- Reaction R01518: 2-Phospho-D-glycerate <=> 3-Phospho-D-glycerate [EC 5.4.2.11, 5.4.2.12]. Enzyme: phosphoglycerate mutase (2,3-diphosphoglycerate-dependent).
- dTDP-4-amino-4,6-dideoxy-D-glucose <=> dTDP-3-oxo-4,6-dideoxy-D-glucose. Reaction R08583: dTDP-4-amino-4,6-dideoxy-D-glucose + S-Adenosyl-L-methionine + Reduced acceptor <=> dTDP-3-oxo-4,6-dideoxy-D-glucose + Ammonia + L-Methionine + 5'-Deoxyadenosine + Acceptor [EC 4.3.1.30]. Enzyme: dTDP-4-amino-4,6-dideoxy-D-glucose ammonia-lyase.
- dTDP-3-oxo-4,6-dideoxy-D-glucose <=> dTDP-3-amino-3,4,6-trideoxy-D-glucose. Reaction R06426: dTDP-3-oxo-4,6-dideoxy-D-glucose + L-Glutamate <=> dTDP-3-amino-3,4,6-trideoxy-D-glucose + 2-Oxoglutarate [EC 2.6.1.106]. Enzyme: dTDP-3-amino-3,4,6-trideoxy-alpha-D-glucose transaminase.
- dTDP-3-amino-3,4,6-trideoxy-D-glucose <=> dTDP-D-desosamine. Reaction R06427: dTDP-3-amino-3,4,6-trideoxy-D-glucose + 2 S-Adenosyl-L-methionine <=> dTDP-D-desosamine + 2 S-Adenosyl-L-homocysteine [EC 2.1.1.234]. Enzyme: dTDP-3-amino-3,4,6-trideoxy-alpha-D-glucopyranose N,N-dimethyltransferase.
- Reaction R08639: D-Glucose 1-phosphate <=> D-Glucose 6-phosphate [EC 5.4.2.2, 5.4.2.5]. Enzyme: 2.7.5.2 Transferred to.
- (S)-2-Hydroxypropylphosphonate <=> Fosfomycin. Reaction R08863: (S)-2-Hydroxypropylphosphonate + Hydrogen peroxide <=> Fosfomycin + 2 H2O [EC 1.11.1.23]. Enzyme: 1.14.19.8 pentalenolactone synthase.
- Demethylphosphinothricin <=> N-Acetyldemethylphosphinothricin. Reaction R08871: Demethylphosphinothricin + Acetyl-CoA <=> N-Acetyldemethylphosphinothricin + CoA [EC 2.3.1.183]. Enzyme: phosphinothricin acetyltransferase.
- N-Acetyldemethylphosphinothricin <=> N-Acetyldemethylphosphinothricin tripeptide. Reaction R08872: N-Acetyldemethylphosphinothricin + 2 L-Alanine + 3 ATP + H2O <=> N-Acetyldemethylphosphinothricin tripeptide + 3 AMP + 3 Diphosphate.
- N-Acetyldemethylphosphinothricin tripeptide <=> N-Acetylbialaphos. Reaction R08875: N-Acetyldemethylphosphinothricin tripeptide + Methylcobalamin + S-Adenosyl-L-methionine + H+ + e- <=> N-Acetylbialaphos + Cob(II)alamin + 5'-Deoxyadenosine + L-Methionine [EC 2.1.1.326]. Enzyme: N-acetyldemethylphosphinothricin P-methyltransferase.
- N-Acetylbialaphos <=> Bialaphos. Reaction R08876: N-Acetylbialaphos + H2O <=> Bialaphos + Acetate.
- N-Acetyldemethylphosphinothricin <=> N-Acetylphosphinothricin. Reaction R08873: N-Acetyldemethylphosphinothricin + Methylcobalamin + S-Adenosyl-L-methionine + H+ + e- <=> N-Acetylphosphinothricin + Cob(II)alamin + 5'-Deoxyadenosine + L-Methionine [EC 2.1.1.326]. Enzyme: N-acetyldemethylphosphinothricin P-methyltransferase.
- N-Acetylphosphinothricin <=> L-Phosphinothricin. Reaction R08874: N-Acetylphosphinothricin + H2O <=> L-Phosphinothricin + Acetate.
- N-Acetylphosphinothricin <=> L-Phosphinothricin. Reaction R08938: Acetyl-CoA + L-Phosphinothricin <=> CoA + N-Acetylphosphinothricin [EC 2.3.1.183]. Enzyme: phosphinothricin acetyltransferase.
- Neamine <=> 6'-Dehydro-6'-oxoparomamine. Reaction R08897: Neamine + 2-Oxoglutarate <=> 6'-Dehydro-6'-oxoparomamine + L-Glutamate [EC 2.6.1.93]. Enzyme: neamine transaminase.
- Neamine <=> 5''-Phosphoribostamycin. Reaction R08898: 5-Phospho-alpha-D-ribose 1-diphosphate + Neamine <=> Diphosphate + 5''-Phosphoribostamycin [EC 2.4.2.49]. Enzyme: neamine phosphoribosyltransferase.
- 5''-Phosphoribostamycin <=> Ribostamycin. Reaction R08899: 5''-Phosphoribostamycin + H2O <=> Ribostamycin + Orthophosphate [EC 3.1.3.88]. Enzyme: 5''-phosphoribostamycin phosphatase.
- Ribostamycin <=> 3''-Oxoribostamycin. Reaction R11265: Ribostamycin + NAD+ <=> 3''-Oxoribostamycin + NADH + H+ [EC 1.1.1.-].
- 3''-Oxoribostamycin <=> Xylostasin. Reaction R11266: 3''-Oxoribostamycin + NADPH + H+ <=> Xylostasin + NADP+ [EC 1.1.1.-].
- Neomycin C <=> 6'''-Deamino-6'''-oxoneomycin C. Reaction R08903: Neomycin C + 2-Oxoglutarate <=> 6'''-Deamino-6'''-oxoneomycin C + L-Glutamate [EC 2.6.1.95]. Enzyme: neomycin C transaminase.
- Reaction R08904: Neomycin C <=> Neomycin B [EC 5.1.3.-].
- 2-Amino-2-deoxyisochorismate <=> Chorismate. Reaction R08956: 2-Amino-2-deoxyisochorismate + L-Glutamate <=> Chorismate + L-Glutamine [EC 2.6.1.86]. Enzyme: 2-amino-4-deoxychorismate synthase.
- alpha-D-Glucose <=> alpha-D-Glucose 6-phosphate. Reaction R09085: alpha-D-Glucose + ADP <=> alpha-D-Glucose 6-phosphate + AMP [EC 2.7.1.147]. Enzyme: ADP-specific glucose/glucosamine kinase.
- Ethanol <=> Acetaldehyde. Reaction R09127: Ethanol + 2 Ferricytochrome cL <=> Acetaldehyde + 2 Ferrocytochrome cL + 2 H+ [EC 1.1.2.7]. Enzyme: and.
- Pretetramid <=> 6-Methylpretetramide. Reaction R09189: S-Adenosyl-L-methionine + Pretetramid <=> S-Adenosyl-L-homocysteine + 6-Methylpretetramide [EC 2.1.1.-].
- 6-Methylpretetramide <=> 4-Hydroxy-6-methylpretetramide. Reaction R05463: 6-Methylpretetramide + NADPH + Oxygen + H+ <=> 4-Hydroxy-6-methylpretetramide + NADP+ + H2O [EC 1.14.13.232]. Enzyme: 6-methylpretetramide 4-monooxygenase.
- 4-Hydroxy-6-methylpretetramide <=> 4-Keto-anhydrotetracycline. Reaction R05462: 4-Hydroxy-6-methylpretetramide + NADPH + Oxygen + H+ <=> 4-Keto-anhydrotetracycline + NADP+ + H2O [EC 1.14.13.233]. Enzyme: 4-hydroxy-6-methylpretetramide 12a-monooxygenase.
- Reaction R09197: 4-Keto-anhydrotetracycline <=> 4-Amino-anhydrotetracycline.
- 4-Amino-anhydrotetracycline <=> Anhydrotetracycline. Reaction R09191: 4-Amino-anhydrotetracycline + 2 S-Adenosyl-L-methionine <=> Anhydrotetracycline + 2 S-Adenosyl-L-homocysteine [EC 2.1.1.335]. Enzyme: 4-amino-anhydrotetracycline N4-methyltransferase.
- Anhydrotetracycline <=> 5a,11a-Dehydrotetracycline. Reaction R04060: Anhydrotetracycline + Oxygen + NADPH + H+ <=> 5a,11a-Dehydrotetracycline + NADP+ + H2O [EC 1.14.13.38]. Enzyme: anhydrotetracycline 6-monooxygenase.
- 5a,11a-Dehydrotetracycline <=> Tetracycline. Reaction R05459: Tetracycline + Coenzyme F420 <=> 5a,11a-Dehydrotetracycline + Reduced coenzyme F420 [EC 1.3.98.4]. Enzyme: 5a,11a-dehydrotetracycline reductase.
- Tetracycline <=> 11a-Hydroxytetracycline. Reaction R11449: Tetracycline + NADPH + H+ + Oxygen <=> 11a-Hydroxytetracycline + NADP+ + H2O [EC 1.14.13.231]. Enzyme: tetracycline 11a-monooxygenase.
- Tetracycline <=> Chlortetracycline. Reaction R11478: Tetracycline + FADH2 + Cl- + Oxygen + H+ <=> Chlortetracycline + FAD + 2 H2O [EC 1.14.19.49]. Enzyme: tetracycline 7-halogenase.
- Chlortetracycline <=> 11a-Hydroxy-7-chlortetracycline. Reaction R11526: Chlortetracycline + NADPH + H+ + Oxygen <=> 11a-Hydroxy-7-chlortetracycline + NADP+ + H2O [EC 1.14.13.231]. Enzyme: tetracycline 11a-monooxygenase.
- 5a,11a-Dehydrotetracycline <=> 5a,11a-Dehydrooxytetracycline. Reaction R09198: 5a,11a-Dehydrotetracycline + NADPH + H+ + Oxygen <=> 5a,11a-Dehydrooxytetracycline + NADP+ + H2O [EC 1.14.13.234]. Enzyme: 5a,11a-dehydrotetracycline 5-monooxygenase.
- 5a,11a-Dehydrooxytetracycline <=> Oxytetracycline. Reaction R09192: Oxytetracycline + Coenzyme F420 <=> 5a,11a-Dehydrooxytetracycline + Reduced coenzyme F420 [EC 1.3.98.4]. Enzyme: 5a,11a-dehydrotetracycline reductase.
- Oxytetracycline <=> 11a-Hydroxyoxytetracycline. Reaction R11525: Oxytetracycline + NADPH + H+ + Oxygen <=> 11a-Hydroxyoxytetracycline + NADP+ + H2O [EC 1.14.13.231]. Enzyme: tetracycline 11a-monooxygenase.
- 6-Methylpretetramide <=> 4-Keto-anhydrotetracycline. Reaction R09190: 6-Methylpretetramide + 2 NADPH + 2 H+ + 2 Oxygen <=> 4-Keto-anhydrotetracycline + 2 NADP+ + 2 H2O [EC 1.14.13.232, 1.14.13.233]. Enzyme: 6-methylpretetramide 4-monooxygenase.
- 7,9,12-Decaketide intermediate 1 <=> 7,9,12-Decaketide intermediate 2. Reaction R09263: 7,9,12-Decaketide intermediate 1 + NADPH + H+ <=> 7,9,12-Decaketide intermediate 2 + NADP+ [EC 1.1.1.-].
- 7,9,12-Decaketide intermediate 2 <=> 7,9,12-Decaketide intermediate 3. Reaction R09266: 7,9,12-Decaketide intermediate 2 <=> 7,9,12-Decaketide intermediate 3 + 2 H2O [EC 4.2.1.-].
- Reaction R09325: 7,9,12-Decaketide intermediate 3 <=> Deoxynogalonate.
- Deoxynogalonate <=> Nogalonate. Reaction R09327: Deoxynogalonate + Oxygen <=> Nogalonate + H2O [EC 1.13.12.22]. Enzyme: deoxynogalonate monooxygenase.
- Nogalonate <=> Methyl nogalonate. Reaction R06675: Nogalonate + S-Adenosyl-L-methionine <=> Methyl nogalonate + S-Adenosyl-L-homocysteine [EC 2.1.1.-].
- Reaction R06676: Methyl nogalonate <=> Auraviketone [EC 5.5.1.23]. Enzyme: aklanonic acid methyl ester cyclase.
- Auraviketone <=> Auramycinone. Reaction R06677: Auraviketone + NADPH + H+ <=> Auramycinone + NADP+ [EC 1.1.1.362]. Enzyme: aklaviketone reductase.
- Reaction R09328: Methyl nogalonate <=> Nogalaviketone [EC 5.5.1.26]. Enzyme: nogalonic acid methyl ester cyclase.
- Nogalaviketone <=> Nogalavinone. Reaction R09329: Nogalaviketone + NADPH + H+ <=> Nogalavinone + NADP+ [EC 1.1.1.-].
- Reaction R09330: Nogalavinone <=> 1-OH-Nogalamycinone.
- Reaction R09340: 7,9,12-Decaketide intermediate 3 <=> UWM6.
- Reaction R09341: UWM6 <=> Rabelomycin.
- UWM6 <=> 2,3-Dehydro-UWM6. Reaction R09342: UWM6 <=> 2,3-Dehydro-UWM6 + H2O.
- Reaction R09343: 2,3-Dehydro-UWM6 <=> Dehydrorabelomycin.
- UWM6 <=> C1'-C9-Glycosylated UWM6. Reaction R09345: UWM6 + dTDP-D-olivose <=> C1'-C9-Glycosylated UWM6 + dTDP [EC 2.4.1.-].
- 7,9,12-Decaketide intermediate 4 <=> 7,9,12-Decaketide intermediate 5. Reaction R09264: 7,9,12-Decaketide intermediate 4 + NADPH + H+ <=> 7,9,12-Decaketide intermediate 5 + NADP+ [EC 1.1.1.-].
- 7,9,12-Decaketide intermediate 5 <=> 7,9,12-Decaketide intermediate 6. Reaction R09267: 7,9,12-Decaketide intermediate 5 <=> 7,9,12-Decaketide intermediate 6 + 2 H2O [EC 4.2.1.-].
- Reaction R09326: 7,9,12-Decaketide intermediate 6 <=> 12-Deoxyaklanonic acid.
- 12-Deoxyaklanonic acid <=> Aklanonate. Reaction R06679: 12-Deoxyaklanonic acid + Oxygen <=> Aklanonate + H2O [EC 1.13.12.-].
- Aklanonate <=> Methyl aklanonate. Reaction R06680: Aklanonate + S-Adenosyl-L-methionine <=> Methyl aklanonate + S-Adenosyl-L-homocysteine [EC 2.1.1.288]. Enzyme: aklanonic acid methyltransferase.
- Reaction R06681: Methyl aklanonate <=> Aklaviketone [EC 5.5.1.23]. Enzyme: aklanonic acid methyl ester cyclase.
- Aklaviketone <=> Aklavinone. Reaction R06682: Aklaviketone + NADPH + H+ <=> Aklavinone + NADP+ [EC 1.1.1.362]. Enzyme: aklaviketone reductase.
- Aklavinone <=> epsilon-Rhodomycinone. Reaction R06683: Aklavinone + NADPH + H+ + Oxygen <=> epsilon-Rhodomycinone + NADP+ + H2O [EC 1.14.13.180]. Enzyme: aklavinone 12-hydroxylase.
- epsilon-Rhodomycinone <=> Rhodomycin D. Reaction R06684: epsilon-Rhodomycinone + dTDP-beta-L-daunosamine <=> Rhodomycin D + dTDP [EC 2.4.1.-].
- Rhodomycin D <=> 10-Carboxy-13-deoxycarminomycin. Reaction R06685: Rhodomycin D + H2O <=> 10-Carboxy-13-deoxycarminomycin + Methanol.
- 10-Carboxy-13-deoxycarminomycin <=> 13-Deoxycarminomycin. Reaction R06686: 10-Carboxy-13-deoxycarminomycin <=> 13-Deoxycarminomycin + CO2.
- 13-Deoxycarminomycin <=> 13-Deoxydaunorubicin. Reaction R06687: 13-Deoxycarminomycin + S-Adenosyl-L-methionine <=> 13-Deoxydaunorubicin + S-Adenosyl-L-homocysteine [EC 2.1.1.292]. Enzyme: carminomycin 4-O-methyltransferase.
- 13-Deoxydaunorubicin <=> 13-Dihydrodaunorubicin. Reaction R06688: 13-Deoxydaunorubicin + NADPH + H+ + Oxygen <=> 13-Dihydrodaunorubicin + NADP+ + H2O [EC 1.14.13.181]. Enzyme: 13-deoxydaunorubicin hydroxylase.
- 13-Dihydrodaunorubicin <=> Daunorubicin. Reaction R06689: 13-Dihydrodaunorubicin + NADPH + H+ + Oxygen <=> Daunorubicin + NADP+ + 2 H2O [EC 1.14.13.181]. Enzyme: 13-deoxydaunorubicin hydroxylase.
- Daunorubicin <=> Doxorubicin. Reaction R06690: Daunorubicin + NADPH + H+ + Oxygen <=> Doxorubicin + NADP+ + H2O [EC 1.14.13.181]. Enzyme: 13-deoxydaunorubicin hydroxylase.
- Reaction R06694: Daunorubicin <=> (13S)-13-Dihydrodaunorubicin.
- 13-Deoxycarminomycin <=> 13-Dihydrocarminomycin. Reaction R06691: 13-Deoxycarminomycin + NADPH + H+ + Oxygen <=> 13-Dihydrocarminomycin + NADP+ + H2O [EC 1.14.13.181]. Enzyme: 13-deoxydaunorubicin hydroxylase.
- 13-Dihydrocarminomycin <=> Carminomycin. Reaction R06692: 13-Dihydrocarminomycin + NADPH + H+ + Oxygen <=> Carminomycin + NADP+ + 2 H2O [EC 1.14.13.181]. Enzyme: 13-deoxydaunorubicin hydroxylase.
- Carminomycin <=> Daunorubicin. Reaction R06693: Carminomycin + S-Adenosyl-L-methionine <=> Daunorubicin + S-Adenosyl-L-homocysteine [EC 2.1.1.292]. Enzyme: carminomycin 4-O-methyltransferase.
- Aklavinone <=> Aclacinomycin T. Reaction R09331: Aklavinone + dTDP-beta-L-rhodosamine <=> Aclacinomycin T + dTDP [EC 2.4.1.326]. Enzyme: aklavinone 7-L-rhodosaminyltransferase.
- Aclacinomycin T <=> Aclacinomycin S. Reaction R09332: Aclacinomycin T + dTDP-2-deoxy-beta-L-fucose <=> Aclacinomycin S + dTDP [EC 2.4.1.327]. Enzyme: aclacinomycin-T 2-deoxy-L-fucose transferase.
- Aclacinomycin T <=> 15-Demethylaclacinomycin T. Reaction R10545: Aclacinomycin T + H2O <=> 15-Demethylaclacinomycin T + Methanol [EC 3.1.1.95]. Enzyme: aclacinomycin methylesterase.
- Aclacinomycin N <=> Aclacinomycin A. Reaction R09334: Aclacinomycin N + Oxygen <=> Aclacinomycin A + Hydrogen peroxide [EC 1.1.3.45]. Enzyme: aclacinomycin-N oxidase.
- Aclacinomycin A <=> Aclacinomycin Y. Reaction R09335: Aclacinomycin A + Oxygen <=> Aclacinomycin Y + Hydrogen peroxide [EC 1.3.3.14]. Enzyme: aclacinomycin-A oxidase.
- epsilon-Rhodomycin T <=> 15-Demethoxy-epsilon-rhodomycin. Reaction R09337: epsilon-Rhodomycin T + H2O <=> 15-Demethoxy-epsilon-rhodomycin + Methanol [EC 3.1.1.95]. Enzyme: aclacinomycin methylesterase.
- 15-Demethoxy-epsilon-rhodomycin <=> beta-Rhodomycin. Reaction R09338: 15-Demethoxy-epsilon-rhodomycin + Oxygen + 2 Glutathione <=> beta-Rhodomycin + CO2 + H2O + Glutathione disulfide.
- Ethanol <=> Acetaldehyde. Reaction R09479: Ethanol + Ubiquinone <=> Acetaldehyde + Ubiquinol [EC 1.1.5.5]. Enzyme: alcohol dehydrogenase (quinone).
- 2-Amino-2-deoxyisochorismate <=> 3-(1-Carboxyvinyloxy)anthranilate. Reaction R09559: 2-Amino-2-deoxyisochorismate + FMN <=> 3-(1-Carboxyvinyloxy)anthranilate + Reduced FMN [EC 1.3.8.16]. Enzyme: 1.3.99.25 carvone reductase.
- Reaction R11362: 3-(1-Carboxyvinyloxy)anthranilate <=> 3,4-Dihydro-2-methylene-3-oxo-2H-1,4-benzoxazine-5-carboxylate.
- Reaction R11363: 3,4-Dihydro-2-methylene-3-oxo-2H-1,4-benzoxazine-5-carboxylate <=> 3,4-Dihydro-7-hydroxy-2-methylene-3-oxo-2H-1,4-benzoxazine-5-carboxylate [EC 1.14.-.-].
- Reaction R11364: 3,4-Dihydro-7-hydroxy-2-methylene-3-oxo-2H-1,4-benzoxazine-5-carboxylate <=> 3,4-Dihydro-7-methoxy-2-methylene-3-oxo-2H-1,4-benzoxazine-5-carboxylic acid [EC 2.1.1.-].
- Reaction R11365: 3,4-Dihydro-7-methoxy-2-methylene-3-oxo-2H-1,4-benzoxazine-5-carboxylic acid <=> 3,4-Dihydro-7-methoxy-2-methylene-3-oxo-2H-1,4-benzoxazine-5-carbonyl-CoA.
- Farnesylcysteine <=> 2-trans,6-trans-Farnesal. Reaction R09562: Farnesylcysteine + Oxygen + H2O <=> 2-trans,6-trans-Farnesal + L-Cysteine + Hydrogen peroxide [EC 1.8.3.5, 1.8.3.6]. Enzyme: 4.4.1.19 phosphosulfolactate synthase.
- 4'-O-Demethylrebeccamycin <=> Dichloroarcyriaflavin A. Reaction R09568: 4'-O-Demethylrebeccamycin + H2O <=> Dichloroarcyriaflavin A + beta-D-Glucose [EC 4.3.3.5]. Enzyme: 4'-demethylrebeccamycin synthase.
- 4'-O-Demethylrebeccamycin <=> Rebeccamycin. Reaction R09569: 4'-O-Demethylrebeccamycin + S-Adenosyl-L-methionine <=> Rebeccamycin + S-Adenosyl-L-homocysteine [EC 2.1.1.164]. Enzyme: demethylrebeccamycin-D-glucose O-methyltransferase.
- Butanoyl-CoA <=> Crotonoyl-CoA. Reaction R09738: Butanoyl-CoA + NADP+ <=> Crotonoyl-CoA + NADPH + H+ [EC 1.3.1.86]. Enzyme: crotonyl-CoA reductase.
- Versicolorone <=> 1'-Hydroxyversicolorone. Reaction R09756: Versicolorone + NADP+ <=> 1'-Hydroxyversicolorone + NADPH + H+ [EC 1.1.1.353]. Enzyme: versiconal hemiacetal acetate reductase.
- dTDP-3-amino-3,6-dideoxy-alpha-D-galactopyranose <=> dTDP-3-dimethylamino-3,6-dideoxy-alpha-D-galactopyranose. Reaction R09821: dTDP-3-amino-3,6-dideoxy-alpha-D-galactopyranose + 2 S-Adenosyl-L-methionine <=> dTDP-3-dimethylamino-3,6-dideoxy-alpha-D-galactopyranose + 2 S-Adenosyl-L-homocysteine [EC 2.1.1.236]. Enzyme: dTDP-3-amino-3,6-dideoxy-alpha-D-galactopyranose N,N-dimethyltransferase.
- Mycinamicin VI <=> Mycinamicin III. Reaction R09822: Mycinamicin VI + S-Adenosyl-L-methionine <=> Mycinamicin III + S-Adenosyl-L-homocysteine [EC 2.1.1.238]. Enzyme: mycinamicin VI 2''-O-methyltransferase.
- Mycinamicin III <=> Mycinamicin IV. Reaction R09823: Mycinamicin III + S-Adenosyl-L-methionine <=> Mycinamicin IV + S-Adenosyl-L-homocysteine [EC 2.1.1.237]. Enzyme: mycinamicin III 3''-O-methyltransferase.
- dTDP-3-amino-3,6-dideoxy-alpha-D-galactopyranose <=> dTDP-3-dehydro-6-deoxy-alpha-D-galactopyranose. Reaction R09824: dTDP-3-amino-3,6-dideoxy-alpha-D-galactopyranose + 2-Oxoglutarate <=> dTDP-3-dehydro-6-deoxy-alpha-D-galactopyranose + L-Glutamate [EC 2.6.1.90]. Enzyme: dTDP-3-amino-3,6-dideoxy-alpha-D-galactopyranose transaminase.
- (2E,6E)-Farnesol <=> trans,trans-Farnesyl phosphate. Reaction R09849: (2E,6E)-Farnesol + CTP <=> trans,trans-Farnesyl phosphate + CDP [EC 2.7.1.216]. Enzyme: farnesol kinase.
- trans,trans-Farnesyl phosphate <=> trans,trans-Farnesyl diphosphate. Reaction R09850: trans,trans-Farnesyl phosphate + CTP <=> trans,trans-Farnesyl diphosphate + CDP [EC 2.7.4.32]. Enzyme: farnesyl phosphate kinase.
- Reaction R09851: Proansamitocin <=> 19-Chloroproansamitocin.
- Reaction R09852: 19-Chloroproansamitocin <=> 20-O-Methyl-19-chloroproansamitocin.
- 20-O-Methyl-19-chloroproansamitocin <=> N-Demethyl-desepoxymaytansinol. Reaction R09853: 20-O-Methyl-19-chloroproansamitocin + Carbamoyl phosphate <=> N-Demethyl-desepoxymaytansinol + Orthophosphate [EC 2.1.3.-].
- N-Demethyl-desepoxymaytansinol <=> N-Demethyl-desepoxyansamitocin P-3. Reaction R09854: N-Demethyl-desepoxymaytansinol + 2-Methylpropanoyl-CoA <=> N-Demethyl-desepoxyansamitocin P-3 + CoA.
- Reaction R09855: N-Demethyl-desepoxyansamitocin P-3 <=> N-Demethylansamitocin P-3.
- N-Demethylansamitocin P-3 <=> Ansamitocin P-3. Reaction R09856: S-Adenosyl-L-methionine + N-Demethylansamitocin P-3 <=> S-Adenosyl-L-homocysteine + Ansamitocin P-3 [EC 2.1.1.-].
- N-Demethylansamitocin P-3 <=> Ansamitocinoside P-3. Reaction R09857: UDP-glucose + N-Demethylansamitocin P-3 <=> UDP + Ansamitocinoside P-3 [EC 2.4.1.-].
- Ansamitocinoside P-3 <=> 4''-O-Carbamoyl ansamitocinoside P-3. Reaction R09858: Ansamitocinoside P-3 + Carbamoyl phosphate <=> 4''-O-Carbamoyl ansamitocinoside P-3 + Orthophosphate [EC 2.1.3.-].
- dTDP-3-amino-3,6-dideoxy-alpha-D-galactopyranose <=> dTDP-3-acetamido-3,6-dideoxy-alpha-D-galactopyranose. Reaction R09873: Acetyl-CoA + dTDP-3-amino-3,6-dideoxy-alpha-D-galactopyranose <=> CoA + dTDP-3-acetamido-3,6-dideoxy-alpha-D-galactopyranose [EC 2.3.1.197]. Enzyme: dTDP-3-amino-3,6-dideoxy-alpha-D-galactopyranose 3-N-acetyltransferase.
- D-Fructose 1,6-bisphosphate <=> 6-Deoxy-5-ketofructose 1-phosphate. Reaction R10049: Methylglyoxal + D-Fructose 1,6-bisphosphate <=> D-Glyceraldehyde 3-phosphate + 6-Deoxy-5-ketofructose 1-phosphate [EC 2.2.1.11]. Enzyme: 6-deoxy-5-ketofructose 1-phosphate synthase.
- 2'-Deamino-2'-hydroxyneamine <=> 2'-Deamino-2'-hydroxy-6'-dehydroparomamine. Reaction R10094: 2'-Deamino-2'-hydroxyneamine + 2-Oxoglutarate <=> 2'-Deamino-2'-hydroxy-6'-dehydroparomamine + L-Glutamate [EC 2.6.1.94]. Enzyme: 2'-deamino-2'-hydroxyneamine transaminase.
- Chanoclavine-I <=> Chanoclavine-I aldehyde. Reaction R10128: Chanoclavine-I + NAD+ <=> Chanoclavine-I aldehyde + NADH + H+ [EC 1.1.1.332]. Enzyme: chanoclavine-I dehydrogenase.
